Organism: Rhodobacter sphaeroides ATCC 17029
Source: CollecTF

Repressed targets (1):
- Rsph17029_2105: site GTTCGCCTTATGATC at NC_009049.1:2230674-2230688, Beta-gal reporter assay, DNAse footprinting, EMSA, Primer Extension assay, PMID 11917014; site GAACATAGGGCGAAC at NC_009049.1:2230646-2230660, Beta-gal reporter assay, DNAse footprinting, EMSA, Primer Extension assay, PMID 11917014

Regulon: LexA regulon
Regulator gene: Q9ZFA4
